RIT1 (Ras-like without CAAX 1)
Signalling relations curated in SPIKE. Organism: Homo sapiens.

- Interacts with: IFRD1 (IP) [PMID 16169070]; RGL1 (Y2H) [PMID 10545207, 17145710]; AP2A1 (IP) [PMID 16169070]; PTN (IP) [PMID 16169070, 16713569]; RIF1 (Y2H) [PMID 17145710]; RALGDS (Y2H) [PMID 17145710]; LRIF1 (Y2H) [PMID 16169070]; AFDN (Y2H) [PMID 17145710]; GRB2 [PMID 17474147]